5-hydroxy-3-[(3aS,4S,5R,7aS)-7a-methyl-1,5-dioxo-octahydro-1H-inden-4-yl]propanoyl-CoA (cpd24028) in ModelSEED biochemistry

formula C34H50N7O19P3S, charge -4, mass 989.0; SMILES CC(C)(COP(=O)([O-])OP(=O)([O-])OC[C@H]1O[C@@H](n2cnc3c(N)ncnc32)[C@H](O)[C@@H]1OP(=O)([O-])[O-])[C@@H](O)C(=O)NCCC(=O)NCCSC(=O)CC[C@@H]1[C@H](O)CC[C@]2(C)C(=O)CC[C@@H]12; InChIKey AKNIQSRWPADUMX-ODLRQIBISA-J

Synonyms: 3-[(3aS,4S,5R,7aS)-5-hydroxy-7a-methyl-1-oxo-octahydro-1H-inden-4-yl]propanoyl-CoA; 3-[(3aS,4S,5R,7aS)-5-hydroxy-7a-methyl-1-oxooctahydro-1H-inden-4-yl]propanoyl-CoA(4-); 5OH-HIP-CoA; 5alpha-OH-HIP-CoA(4-)

MetaCyc CPD-13755; ChEBI 83738

Formed in:
- ATP + CoA + 5-hydroxy-3-[(3aS,4S,5R,7aS)-7a-methyl-1,5-dioxo-octahydro-1H-inden-4-yl]propanoate <=> PPi + AMP + 5-hydroxy-3-[(3aS,4S,5R,7aS)-7a-methyl-1,5-dioxo-octahydro-1H-inden-4-yl]propanoyl-CoA (rxn51805)
Consumed in:
- NADP + 5-hydroxy-3-[(3aS,4S,5R,7aS)-7a-methyl-1,5-dioxo-octahydro-1H-inden-4-yl]propanoyl-CoA <=> NADPH + H+ + 3-[(3aS,4S,7aS)-7a-methyl-1,5-dioxo-octahydro-1H-inden-4-yl]propanoyl-CoA (rxn23150, EC 1.1.1.145)
- Acceptor + 5-hydroxy-3-[(3aS,4S,5R,7aS)-7a-methyl-1,5-dioxo-octahydro-1H-inden-4-yl]propanoyl-CoA <=> (2E)-3-[(3aS,4S,5R,7aS)-5-hydroxy-7a-methyl-1-oxo-octahydro-1H-inden-4-yl]prop-2-enoyl-CoA + Donor-H2 (rxn23151, EC 1.3.99.-)
- 5-hydroxy-3-[(3aS,4S,5R,7aS)-7a-methyl-1,5-dioxo-octahydro-1H-inden-4-yl]propanoyl-CoA + Sulfur-Acceptors <=> 2 H+ + (2E)-3-[(3aS,4S,5R,7aS)-5-hydroxy-7a-methyl-1-oxo-octahydro-1H-inden-4-yl]prop-2-enoyl-CoA + Donor-H2 (rxn56076)